palmitoleate biosynthesis
Organism: Saccharomyces cerevisiae S288C
Type: Gene Ontology causal activity model

Activities:
1. stearoyl-CoA 9-desaturase activity, enabled by OLE1 [GO_REF:0000123]
   hydron + dioxygen + palmitoyl-CoA(4-) + ferrocytochrome b5 => water + palmitoleoyl-CoA(4-) + ferricytochrome b5 [GO_REF:0000123]
   occurs in: cytosol [GO_REF:0000123]
   part of: unsaturated fatty acid biosynthetic process [GO_REF:0000123]
   provides input for step 2 (TES1 fatty acyl-CoA hydrolase activity) [GO_REF:0000123]
2. fatty acyl-CoA hydrolase activity, enabled by TES1 [GO_REF:0000123]
   water + palmitoleoyl-CoA(4-) => hydron + palmitoleate + coenzyme A(4-) [GO_REF:0000123]
   occurs in: cytosol [GO_REF:0000123]
   part of: unsaturated fatty acid biosynthetic process [GO_REF:0000123]

Gene products: OLE1, TES1